The Propionicin (Propionicin) Family (TC 9.B.86)
================================================

Transporter Classification Database family. Class 9: Incompletely Characterized Transport Systems; subclass 9.B: Putative transport proteins.

Propionicin F, is a bacteriocin isolated from Propionibacterium freudenreichii. The bacteriocin has a bactericidal activity and is only active against strains of P. freudenreichii. Propionicin F appears to be formed through a processing pathway new to bacteriocins. Propionicin F corresponds to a 43-amino-acid peptide in the central part of a 255-amino-acid open reading frame, suggesting that mature propionicin F is excised from the probacteriocin by N- and C-terminal proteolytic modifications. The gene for the precursor, pcfA is cotranscribed with genes encoding a putative proline peptidase and a protein from the radical S-adenosylmethionine family. A gene encoding an ABC transporter is in close proximity to the bacteriocin structural gene. The mechanism of action of Propionicin F is not known (Brede et al., 2007). May contain a glycosyl transferase domain (PLN02939). May also be related to SdpC homologues (TC# 9.B.139.3.1).